11,12-epoxy-5,8,14-eicosatrienoic acid
Rattus norvegicus, Comparative Toxicogenomics Database, MeSH C046783

Interactions in context:
- 11,12-epoxy-5,8,14-eicosatrienoic acid inhibits the reaction [Doxorubicin results in increased activity of CASP3 protein] (PMID 19429816)

Effects on cell and tissue processes:
- 11,12-epoxy-5,8,14-eicosatrienoic acid inhibits the reaction [Amiodarone results in increased negative regulation of mitochondrial ATP synthesis coupled electron transport], in Myocytes, Cardiac, Cell Line, Mitochondria (PMID 29385569)
- 11,12-epoxy-5,8,14-eicosatrienoic acid inhibits the reaction [desethylamiodarone results in increased negative regulation of mitochondrial ATP synthesis coupled electron transport], in Myocytes, Cardiac, Cell Line, Mitochondria (PMID 29385569)
- 11,12-epoxy-5,8,14-eicosatrienoic acid inhibits the reaction [Dronedarone results in increased negative regulation of mitochondrial ATP synthesis coupled electron transport], in Myocytes, Cardiac, Cell Line, Mitochondria (PMID 29385569)
- 11,12-epoxy-5,8,14-eicosatrienoic acid inhibits the reaction [N-desbutyldronedarone results in increased negative regulation of mitochondrial ATP synthesis coupled electron transport], in Myocytes, Cardiac, Cell Line, Mitochondria (PMID 29385569)
- 11,12-epoxy-5,8,14-eicosatrienoic acid inhibits the reaction [Amiodarone results in increased negative regulation of mitochondrial membrane potential], in Myocytes, Cardiac, Cell Line, Mitochondria (PMID 29385569)
- 11,12-epoxy-5,8,14-eicosatrienoic acid inhibits the reaction [desethylamiodarone results in increased negative regulation of mitochondrial membrane potential], in Myocytes, Cardiac, Cell Line, Mitochondria (PMID 29385569)
- 11,12-epoxy-5,8,14-eicosatrienoic acid inhibits the reaction [Dronedarone results in increased negative regulation of mitochondrial membrane potential], in Myocytes, Cardiac, Cell Line, Mitochondria (PMID 29385569)
- 11,12-epoxy-5,8,14-eicosatrienoic acid inhibits the reaction [N-desbutyldronedarone results in increased negative regulation of mitochondrial membrane potential], in Myocytes, Cardiac, Cell Line, Mitochondria (PMID 29385569)
- 5-hydroxydecanoic acid inhibits the reaction [11,12-epoxy-5,8,14-eicosatrienoic acid inhibits the reaction [Amiodarone results in increased negative regulation of mitochondrial membrane potential]], in Myocytes, Cardiac, Cell Line, Mitochondria (PMID 29385569)
- 5-hydroxydecanoic acid inhibits the reaction [11,12-epoxy-5,8,14-eicosatrienoic acid inhibits the reaction [desethylamiodarone results in increased negative regulation of mitochondrial membrane potential]], in Myocytes, Cardiac, Cell Line, Mitochondria (PMID 29385569)
- 5-hydroxydecanoic acid inhibits the reaction [11,12-epoxy-5,8,14-eicosatrienoic acid inhibits the reaction [Dronedarone results in increased negative regulation of mitochondrial membrane potential]], in Myocytes, Cardiac, Cell Line, Mitochondria (PMID 29385569)
- 5-hydroxydecanoic acid inhibits the reaction [11,12-epoxy-5,8,14-eicosatrienoic acid inhibits the reaction [N-desbutyldronedarone results in increased negative regulation of mitochondrial membrane potential]], in Myocytes, Cardiac, Cell Line, Mitochondria (PMID 29385569)
- 11,12-epoxy-5,8,14-eicosatrienoic acid results in increased negative regulation of vasoconstriction, in Arteries (PMID 21398593)
